MNXR181978: diglyceride O-acyltransferase

Reaction: butanoyl-CoA + (2S)-3-Hydroxy-1,2-propanediyl dibutanoate = 1,2,3-tributanoylglycerol + CoA
Mass and charge balanced.
Compounds:
- butanoyl-CoA (MNXM1104300; chebi:57371), C25H38N7O17P3S, charge -4, SMILES CCCC(=O)SCCNC(=O)CCNC(=O)[C@H](O)C(C)(C)COP(=O)([O-])OP(=O)([O-])OC[C@H]1O[C@@H](N2C=NC3=C2N=CN=C3N)[C@H](O)[C@@H]1OP(=O)([O-])[O-]
- (2S)-3-Hydroxy-1,2-propanediyl dibutanoate (MNXM9527; chebi:177530), C11H20O5, charge 0, SMILES CCCC(=O)OC[C@H](CO)OC(=O)CCC
- 1,2,3-tributanoylglycerol (MNXM13156; chebi:35020), C15H26O6, charge 0, SMILES CCCC(=O)OCC(COC(=O)CCC)OC(=O)CCC
- CoA (MNXM727276; chebi:57287), C21H32N7O16P3S, charge -4, SMILES CC(C)(COP(=O)([O-])OP(=O)([O-])OC[C@H]1O[C@@H](N2C=NC3=C2N=CN=C3N)[C@H](O)[C@@H]1OP(=O)([O-])[O-])[C@@H](O)C(=O)NCCC(=O)NCCS
EC numbers: 2.3.1.20 (diacylglycerol O-acyltransferase)

The same reaction in each source database:
- ModelSEED rxn36690 (diglyceride O-acyltransferase; 1,2-diacylglycerol acyltransferase; DIACYLGLYCEROL-O-ACYLTRANSFERASE-RXN.c.metaexp.BUTYRYL-COA_CPD-13014_CPD-13040; acyl-CoA:1,2-diacyl-sn-glycerol O-acyltransferase; acyl-CoA:1,2-diacylglycerol O-acyltransferase; diacylglycerol O-acyltransferase; diacylglycerol acyltransferase; diglyceride acyltransferase; palmitoyl-CoA-sn-1,2-diacylglycerol acyltransferase): Butyryl-CoA + 1,2-dibutyrin = CoA + Tributyrin
- ModelSEED rxn36692 (diglyceride O-acyltransferase; 1,2-diacylglycerol acyltransferase; DIACYLGLYCEROL-O-ACYLTRANSFERASE-RXN.r.metaexp.BUTYRYL-COA_CPD-13014_CPD-13040; acyl-CoA:1,2-diacyl-sn-glycerol O-acyltransferase; acyl-CoA:1,2-diacylglycerol O-acyltransferase; diacylglycerol O-acyltransferase; diacylglycerol acyltransferase; diglyceride acyltransferase; palmitoyl-CoA-sn-1,2-diacylglycerol acyltransferase): Butyryl-CoA + 1,2-dibutyrin = CoA + Tributyrin
